NAD+ ADP-ribosyltransferase (EC 2.4.2.30): catalytic mechanism

ADP-ribosyltransferase is a eukaryotic DNA binding protein that participates in cell recovery after DNA damage, particularly in base excision repair. After activation by binding to DNA strand-breaks it modifies itself (automodification) and other nuclear proteins (heteromodification) involved in chromatin architecture and DNA metabolism by covalent attachment of ADP-ribose units of NAD+ forming extended and branched polymers.
Reference protein: Poly [ADP-ribose] polymerase 1, PARP1 (P26446) of Gallus gallus (Chicken)
Reaction: NAD(1-) (CHEBI:57540) + ADP-D-ribose(2-) (CHEBI:57967) => poly-ADP-D-ribose (CHEBI:61151) + nicotinamide (CHEBI:17154) + proton (CHEBI:24636)

Catalytic residues:
- Tyr904 (Tyr907 in PDB 1a26 chain A, CATH 3.90.228.10): electrostatic stabiliser, hydrogen bond donor, van der waals interaction
- Glu985 (Glu988 in PDB 1a26 chain A, CATH 3.90.228.10): electrostatic stabiliser, hydrogen bond acceptor, hydrogen bond donor, proton acceptor, proton donor
- Ser901 (Ser904 in PDB 1a26 chain A, CATH 3.90.228.10): electrostatic stabiliser

Mechanism proposal 1 (rating 3 of 3): Glutamate deprotonates the 2' OH of the ADP-D-ribosyl-acceptor. The oxyanion then initiates a nucleophilic attack on the ribose carbon of ADP covalently attacked to the nicotinamide ring in a substitution reaction, eliminating nicotinamide with concomitant deprotonation of Glu988
Step 1. Glu988 deprotonates the 2'-OH of the ADP-D-ribosyl-acceptor.
Step 2. The oxyanion initiates a nucleophilic attack on the ribose carbon of ADP covalently attacked to the nicotinamide ring in a substitution reaction, eliminating nicotinamide with concomitant deprotonation of Glu988.
Step 3. In an inferred step, the nicotinamide loses a proton to the solvent, and the final product is generated.
Chemical components: intermediate terminated, native state of enzyme regenerated, bimolecular nucleophilic substitution, overall product formed, overall reactant used, intermediate formation, proton transfer
References: The mechanism of the elongation and branching reaction of Poly(ADP-ribose) polymerase as derived from crystal structures and mutagenesis (PMID:9571033); In silicoinvestigation of PARP-1 catalytic domains inholoandapostates for the design of high-affinity PARP-1 inhibitors (PMID:26083304); Stepwise development of structure–activity relationship of diverse PARP-1 inhibitors through comparative and validatedin silico modeling techniques and molecular dynamics simulation (PMID:25350685); PARP-1 mechanism for coupling DNA damage detection to poly(ADP-ribose) synthesis (PMID:23333033); The Key Residues of Active Sites on the Catalytic Fragment for Paclitaxel Interacting with Poly (ADP-Ribose) Polymerase (PMID:21469749)
